Pathway figure: Mitochondria biogenesis allows tissue adaption under stress
Paper: Mitochondrial Roles and Cytoprotection in Chronic Liver Injury. Davide Degli Esposti, et al. Biochem Res Int. 2012;2012:387626. PMC3382253, F4
Automatic matches of the figure's words to Homo sapiens gene names (unchecked): SMAD4, SMAD2, SMAD3

Caption: Mitochondria biogenesis allows tissue adaption under stress. Mitochondria biogenesis has been recently recognized as a central pathway in the adaptation of stress conditions in the liver, such as fasting, energy deprivation, hypoxia, or alcohol consumption. Different signaling pathways converge on the master regulator of mitochondria biogenesis, PGC1-alpha. In particular, AMPK and PKA signaling may activate gene transcription controlled by PGC1-alpha, while the TGF-β has been shown to inhibit PGC1-alpha-induced gene transcription.
